Compound: Chlorothiazide
KEGG compound C07461

Properties:
- Formula: C7H6ClN3O4S2
- Exact mass: 294.9488
- Mol weight: 295.73

Comment:
- Same as: D00519

Cross-references:
- CAS: 58-94-6
- PubChem: 9664
- NIKKAJI: J2.807J
